cytisine
Homo sapiens, Comparative Toxicogenomics Database, MeSH C004712

Interactions in context:
- cytisine results in increased activity of [CHRNB4 protein binds to CHRNA2 protein] (PMID 9454827)
- cytisine results in increased activity of [CHRNB4 protein binds to CHRNA3 protein] (PMID 9454827)
- cytisine binds to and results in increased activity of [CHRNA4 protein binds to CHRNB2 protein] (PMID 20331614)
- cytisine binds to [CHRNA4 protein binds to CHRNB2 protein] (PMID 9336329)
- cytisine inhibits the reaction [epibatidine binds to [CHRNA4 protein binds to CHRNB2 protein]] (PMID 14645658)
- cytisine results in increased activity of [CHRNA4 protein binds to CHRNB2 protein] (PMID 14645658)
- cytisine results in increased activity of [CHRNB4 protein binds to CHRNA4 protein] (PMID 9454827)
- Nicotine inhibits the reaction [cytisine binds to [CHRNA4 protein binds to CHRNB2 protein]] (PMID 9336329)
- pozanicline inhibits the reaction [cytisine binds to [CHRNA4 protein binds to CHRNB2 protein]] (PMID 9336329)
- cytisine inhibits the reaction [Bungarotoxins binds to CHRNA7 protein] (PMID 10216184)

Effects on cell and tissue processes:
- cytisine affects cellular calcium ion homeostasis, in Mesencephalon, Cell Line (PMID 33778899)
